Biosynthesis of Flavipulchrin A, Flavipulchrin B in Pseudoalteromonas flavipulchra DSM 14401

Organism: Pseudoalteromonas flavipulchra DSM 14401 (NCBI taxon 1315273)
Biosynthetic class: PKS, Type I; NRPS, Type I
Locus: AQGY01000003.1, positions 69470-141279. Evidence linking the locus to the compound: Knock-out studies [doi:10.1016/j.synbio.2025.12.015]
Annotation: completeness unknown, quality questionable.

Compounds
Flavipulchrin A: C42H73N13O14, 983.5400 Da; SMILES CCCCCCCCCC(NC([C@H](CCCNC(N)=N)NC([C@@H](CC(C)C)NC(C([C@H](O)C)NC([C@@H](NC([C@@H]([C@H](O)C(N)=O)NC([C@@H](NC1=O)CC(O)=O)=O)=O)CC(N)=O)=O)=O)=O)=O)CC(NC1)=O; structure evidence: NMR [doi:10.1016/j.synbio.2025.12.015]; MS/MS [doi:10.1016/j.synbio.2025.12.015]
Flavipulchrin B: C41H71N13O14, 969.5243 Da; SMILES CCCCCCCCC(NC([C@H](CCCNC(N)=N)NC([C@@H](CC(C)C)NC(C([C@H](O)C)NC([C@@H](NC([C@@H]([C@H](O)C(N)=O)NC([C@@H](NC1=O)CC(O)=O)=O)=O)CC(N)=O)=O)=O)=O)=O)CC(NC1)=O; structure evidence: NMR [doi:10.1016/j.synbio.2025.12.015]; MS/MS [doi:10.1016/j.synbio.2025.12.015]

References: doi:10.1016/j.synbio.2025.12.015